RMND5B
Organism: Homo sapiens
Identifier: Q96G75
Protein name: E3 ubiquitin-protein transferase RMND5B

Regulation collected from pathway and interaction resources:
BIRC6+RPS27A complex activates RMND5B [SIGNOR; PMID 34199813]
BIRC6+UBA52 complex activates RMND5B [SIGNOR; PMID 34199813]
BIRC6+UBB complex activates RMND5B [SIGNOR; PMID 34199813]
BIRC6+UBC complex activates RMND5B [SIGNOR; PMID 34199813]
RPS27A+UBE2A complex activates RMND5B [SIGNOR; PMID 34199813]
RPS27A+UBE2B complex activates RMND5B [SIGNOR; PMID 34199813]
RPS27A+UBE2C complex activates RMND5B [SIGNOR; PMID 34199813]
RPS27A+UBE2D1 complex activates RMND5B [SIGNOR; PMID 34199813]
RPS27A+UBE2D2 complex activates RMND5B [SIGNOR; PMID 34199813]
RPS27A+UBE2D3 complex activates RMND5B [SIGNOR; PMID 34199813]
RPS27A+UBE2D4 complex activates RMND5B [SIGNOR; PMID 34199813]
RPS27A+UBE2E1 complex activates RMND5B [SIGNOR; PMID 34199813]
RPS27A+UBE2E2 complex activates RMND5B [SIGNOR; PMID 34199813]
RPS27A+UBE2E3 complex activates RMND5B [SIGNOR; PMID 34199813]
RPS27A+UBE2G1 complex activates RMND5B [SIGNOR; PMID 34199813]
RPS27A+UBE2G2 complex activates RMND5B [SIGNOR; PMID 34199813]
RPS27A+UBE2H complex activates RMND5B [SIGNOR; PMID 34199813]
RPS27A+UBE2I complex activates RMND5B [SIGNOR; PMID 34199813]
RPS27A+UBE2J1 complex activates RMND5B [SIGNOR; PMID 34199813]
RPS27A+UBE2J2 complex activates RMND5B [SIGNOR; PMID 34199813]
RPS27A+UBE2K complex activates RMND5B [SIGNOR; PMID 34199813]
RPS27A+UBE2L3 complex activates RMND5B [SIGNOR; PMID 34199813]
RPS27A+UBE2L5 complex activates RMND5B [SIGNOR; PMID 34199813]
RPS27A+UBE2L6 complex activates RMND5B [SIGNOR; PMID 34199813]
RPS27A+UBE2M complex activates RMND5B [SIGNOR; PMID 34199813]
RPS27A+UBE2N complex activates RMND5B [SIGNOR; PMID 34199813]
RPS27A+UBE2NL complex activates RMND5B [SIGNOR; PMID 34199813]
RPS27A+UBE2Q1 complex activates RMND5B [SIGNOR; PMID 34199813]
RPS27A+UBE2Q2 complex activates RMND5B [SIGNOR; PMID 34199813]
RPS27A+UBE2R2 complex activates RMND5B [SIGNOR; PMID 34199813]
RPS27A+UBE2S complex activates RMND5B [SIGNOR; PMID 34199813]
RPS27A+UBE2T complex activates RMND5B [SIGNOR; PMID 34199813]
RPS27A+UBE2U complex activates RMND5B [SIGNOR; PMID 34199813]
RPS27A+UBE2V1 complex activates RMND5B [SIGNOR; PMID 34199813]
RPS27A+UBE2V2 complex activates RMND5B [SIGNOR; PMID 34199813]
RPS27A+UBE2W complex activates RMND5B [SIGNOR; PMID 34199813]
RPS27A+UBE2Z complex activates RMND5B [SIGNOR; PMID 34199813]
UBA52+UBE2A complex activates RMND5B [SIGNOR; PMID 34199813]
UBA52+UBE2B complex activates RMND5B [SIGNOR; PMID 34199813]
UBA52+UBE2C complex activates RMND5B [SIGNOR; PMID 34199813]
UBA52+UBE2D1 complex activates RMND5B [SIGNOR; PMID 34199813]
UBA52+UBE2D2 complex activates RMND5B [SIGNOR; PMID 34199813]
UBA52+UBE2D3 complex activates RMND5B [SIGNOR; PMID 34199813]
UBA52+UBE2D4 complex activates RMND5B [SIGNOR; PMID 34199813]
UBA52+UBE2E1 complex activates RMND5B [SIGNOR; PMID 34199813]
UBA52+UBE2E2 complex activates RMND5B [SIGNOR; PMID 34199813]
UBA52+UBE2E3 complex activates RMND5B [SIGNOR; PMID 34199813]
UBA52+UBE2G1 complex activates RMND5B [SIGNOR; PMID 34199813]
UBA52+UBE2G2 complex activates RMND5B [SIGNOR; PMID 34199813]
UBA52+UBE2H complex activates RMND5B [SIGNOR; PMID 34199813]
UBA52+UBE2I complex activates RMND5B [SIGNOR; PMID 34199813]
UBA52+UBE2J1 complex activates RMND5B [SIGNOR; PMID 34199813]
UBA52+UBE2J2 complex activates RMND5B [SIGNOR; PMID 34199813]
UBA52+UBE2K complex activates RMND5B [SIGNOR; PMID 34199813]
UBA52+UBE2L3 complex activates RMND5B [SIGNOR; PMID 34199813]
UBA52+UBE2L5 complex activates RMND5B [SIGNOR; PMID 34199813]
UBA52+UBE2L6 complex activates RMND5B [SIGNOR; PMID 34199813]
UBA52+UBE2M complex activates RMND5B [SIGNOR; PMID 34199813]
UBA52+UBE2N complex activates RMND5B [SIGNOR; PMID 34199813]
UBA52+UBE2NL complex activates RMND5B [SIGNOR; PMID 34199813]
UBA52+UBE2Q1 complex activates RMND5B [SIGNOR; PMID 34199813]
UBA52+UBE2Q2 complex activates RMND5B [SIGNOR; PMID 34199813]
UBA52+UBE2R2 complex activates RMND5B [SIGNOR; PMID 34199813]
UBA52+UBE2S complex activates RMND5B [SIGNOR; PMID 34199813]
UBA52+UBE2T complex activates RMND5B [SIGNOR; PMID 34199813]
UBA52+UBE2U complex activates RMND5B [SIGNOR; PMID 34199813]
UBA52+UBE2V1 complex activates RMND5B [SIGNOR; PMID 34199813]
UBA52+UBE2V2 complex activates RMND5B [SIGNOR; PMID 34199813]
UBA52+UBE2W complex activates RMND5B [SIGNOR; PMID 34199813]
UBA52+UBE2Z complex activates RMND5B [SIGNOR; PMID 34199813]
UBB+UBE2A complex activates RMND5B [SIGNOR; PMID 34199813]
UBB+UBE2B complex activates RMND5B [SIGNOR; PMID 34199813]
UBB+UBE2C complex activates RMND5B [SIGNOR; PMID 34199813]
UBB+UBE2D1 complex activates RMND5B [SIGNOR; PMID 34199813]
UBB+UBE2D2 complex activates RMND5B [SIGNOR; PMID 34199813]
UBB+UBE2D3 complex activates RMND5B [SIGNOR; PMID 34199813]
UBB+UBE2D4 complex activates RMND5B [SIGNOR; PMID 34199813]
UBB+UBE2E1 complex activates RMND5B [SIGNOR; PMID 34199813]
UBB+UBE2E2 complex activates RMND5B [SIGNOR; PMID 34199813]
UBB+UBE2E3 complex activates RMND5B [SIGNOR; PMID 34199813]
UBB+UBE2G1 complex activates RMND5B [SIGNOR; PMID 34199813]
UBB+UBE2G2 complex activates RMND5B [SIGNOR; PMID 34199813]
UBB+UBE2H complex activates RMND5B [SIGNOR; PMID 34199813]
UBB+UBE2I complex activates RMND5B [SIGNOR; PMID 34199813]
UBB+UBE2J1 complex activates RMND5B [SIGNOR; PMID 34199813]
UBB+UBE2J2 complex activates RMND5B [SIGNOR; PMID 34199813]
UBB+UBE2K complex activates RMND5B [SIGNOR; PMID 34199813]
UBB+UBE2L3 complex activates RMND5B [SIGNOR; PMID 34199813]
UBB+UBE2L5 complex activates RMND5B [SIGNOR; PMID 34199813]
UBB+UBE2L6 complex activates RMND5B [SIGNOR; PMID 34199813]
UBB+UBE2M complex activates RMND5B [SIGNOR; PMID 34199813]
UBB+UBE2N complex activates RMND5B [SIGNOR; PMID 34199813]
UBB+UBE2NL complex activates RMND5B [SIGNOR; PMID 34199813]
UBB+UBE2Q1 complex activates RMND5B [SIGNOR; PMID 34199813]
UBB+UBE2Q2 complex activates RMND5B [SIGNOR; PMID 34199813]
UBB+UBE2R2 complex activates RMND5B [SIGNOR; PMID 34199813]
UBB+UBE2S complex activates RMND5B [SIGNOR; PMID 34199813]
UBB+UBE2T complex activates RMND5B [SIGNOR; PMID 34199813]
UBB+UBE2U complex activates RMND5B [SIGNOR; PMID 34199813]
UBB+UBE2V1 complex activates RMND5B [SIGNOR; PMID 34199813]
UBB+UBE2V2 complex activates RMND5B [SIGNOR; PMID 34199813]
UBB+UBE2W complex activates RMND5B [SIGNOR; PMID 34199813]
UBB+UBE2Z complex activates RMND5B [SIGNOR; PMID 34199813]
UBC+UBE2A complex activates RMND5B [SIGNOR; PMID 34199813]
UBC+UBE2B complex activates RMND5B [SIGNOR; PMID 34199813]
UBC+UBE2C complex activates RMND5B [SIGNOR; PMID 34199813]
UBC+UBE2D1 complex activates RMND5B [SIGNOR; PMID 34199813]
UBC+UBE2D2 complex activates RMND5B [SIGNOR; PMID 34199813]
UBC+UBE2D3 complex activates RMND5B [SIGNOR; PMID 34199813]
UBC+UBE2D4 complex activates RMND5B [SIGNOR; PMID 34199813]
UBC+UBE2E1 complex activates RMND5B [SIGNOR; PMID 34199813]
UBC+UBE2E2 complex activates RMND5B [SIGNOR; PMID 34199813]
UBC+UBE2E3 complex activates RMND5B [SIGNOR; PMID 34199813]
UBC+UBE2G1 complex activates RMND5B [SIGNOR; PMID 34199813]
UBC+UBE2G2 complex activates RMND5B [SIGNOR; PMID 34199813]
UBC+UBE2H complex activates RMND5B [SIGNOR; PMID 34199813]
UBC+UBE2I complex activates RMND5B [SIGNOR; PMID 34199813]
UBC+UBE2J1 complex activates RMND5B [SIGNOR; PMID 34199813]
UBC+UBE2J2 complex activates RMND5B [SIGNOR; PMID 34199813]
UBC+UBE2K complex activates RMND5B [SIGNOR; PMID 34199813]
UBC+UBE2L3 complex activates RMND5B [SIGNOR; PMID 34199813]
UBC+UBE2L5 complex activates RMND5B [SIGNOR; PMID 34199813]
UBC+UBE2L6 complex activates RMND5B [SIGNOR; PMID 34199813]
UBC+UBE2M complex activates RMND5B [SIGNOR; PMID 34199813]
UBC+UBE2N complex activates RMND5B [SIGNOR; PMID 34199813]
UBC+UBE2NL complex activates RMND5B [SIGNOR; PMID 34199813]
UBC+UBE2Q1 complex activates RMND5B [SIGNOR; PMID 34199813]
UBC+UBE2Q2 complex activates RMND5B [SIGNOR; PMID 34199813]
UBC+UBE2R2 complex activates RMND5B [SIGNOR; PMID 34199813]
UBC+UBE2S complex activates RMND5B [SIGNOR; PMID 34199813]
UBC+UBE2T complex activates RMND5B [SIGNOR; PMID 34199813]
UBC+UBE2U complex activates RMND5B [SIGNOR; PMID 34199813]
UBC+UBE2V1 complex activates RMND5B [SIGNOR; PMID 34199813]
UBC+UBE2V2 complex activates RMND5B [SIGNOR; PMID 34199813]
UBC+UBE2W complex activates RMND5B [SIGNOR; PMID 34199813]
UBC+UBE2Z complex activates RMND5B [SIGNOR; PMID 34199813]
Binding partners, no direction known: EWSR1 [HPRD, SPIKE; PMID 16189514, 17145710]; SMAD4 [HPRD, SPIKE; PMID 15231748]

Intercellular roles and location: intracellular